Drug group: Mosapride
KEGG drug group DG01285

[Class]
  Gastrointestinal agent
  DG01763  Propulsive
  Metabolizing enzyme substrate
  DG01633  CYP3A/CYP3A4 substrate
  DG02913  CYP3A4 substrate

[Members]
  D01994  Mosapride citrate hydrate (JP19)  <JP>
  D08236  Mosapride (INN)

[Comment]
  ATC code: A03FA09
